RHEA:66604: a 2'-deoxycytidine in double-stranded DNA + H2O + H(+) = a 2'-deoxyuridine in double-stranded DNA + NH4(+)

Participants:
- a 2'-deoxycytidine in double-stranded DNA: GENERIC:17070; reactive part dCMP residue (CHEBI:85452)
- H2O [water]: CHEBI:15377; formula H2O, charge 0; SMILES O
- H(+) [hydron]: CHEBI:15378; formula H, charge 1; SMILES [H+]
- a 2'-deoxyuridine in double-stranded DNA: GENERIC:17071; reactive part a dUMP residue (CHEBI:133902)
- NH4(+) [ammonium]: CHEBI:28938; formula H4N, charge 1; SMILES [NH4+]
Reaction SMILES (left to right): *O[C@H]1C[C@H](N2C=CC(N)=NC2=O)O[C@@H]1COP(*)(=O)[O-].[H]O[H].[H+]>>*O[C@H]1C[C@H](N2C=CC(=O)NC2=O)O[C@@H]1COP(*)(=O)[O-].[H][N+]([H])([H])[H]
Status: approved, chemically balanced.

Enzymes curated in Swiss-Prot (1 proteins, 1 organisms):
- Burkholderia cenocepacia (strain H111): dddA, Double-stranded DNA deaminase toxin A (P0DUH5; experimental; PMID:32641830)

Literature: PMID:32641830
